Reaction: UDP (MNXM1102128) + an anthocyanidin  5-O-beta-D-glucoside 3-O-beta-D-sambubioside (MNXM741729) = UDP-alpha-D-glucose (MNXM1364019) + an anthocyanidin 3-O-beta-D-sambubioside (MNXM741692)
Not balanced or not checked.
Compounds:
- UDP (MNXM1102128; chebi:58223), C9H11N2O12P2, charge -3, SMILES O=C1C=CN([C@@H]2O[C@H](COP(=O)([O-])OP(=O)([O-])[O-])[C@@H](O)[C@H]2O)C(=O)N1
- an anthocyanidin  5-O-beta-D-glucoside 3-O-beta-D-sambubioside (MNXM741729; metacycM:Anthocyanidin-5-glucoside-3-sambubioside), C32H31O17*8, charge 1, SMILES [*]C1=C([*])C([*])=C(O[C@@H]2O[C@H](CO)[C@@H](O)[C@H](O)[C@H]2O)C2=CC(O[C@@H]3O[C@H](CO)[C@@H](O)[C@H](O)[C@H]3O[C@@H]3OC[C@@H](O)[C@H](O)[C@H]3O)=C(C3=C([*])C([*])=C([*])C([*])=C3[*])[O+]=C21
- UDP-alpha-D-glucose (MNXM1364019; chebi:58885), C15H22N2O17P2, charge -2, SMILES O=C1C=CN([C@@H]2O[C@H](COP(=O)([O-])OP(=O)([O-])O[C@H]3O[C@H](CO)[C@@H](O)[C@H](O)[C@H]3O)[C@@H](O)[C@H]2O)C(=O)N1
- an anthocyanidin 3-O-beta-D-sambubioside (MNXM741692; metacycM:Anthocyanidin-3-O-sambubiosides), C26H20O11*9, charge 1, SMILES [*]C1=C([*])C([*])=C(C2=[O+]C3=C([*])C([*])=C([*])C([*])=C3C=C2O[C@@H]2O[C@H](CO)[C@@H](O)[C@H](O)[C@H]2O[C@@H]2OC[C@@H](O)[C@H](O)[C@H]2O)C([*])=C1[*]

The same reaction in each source database:
- MetaCyc: UDP-alpha-D-glucose + an anthocyanidin 3-O-beta-D-sambubioside => an anthocyanidin  5-O-beta-D-glucoside 3-O-beta-D-sambubioside + UDP

Names: anthocyanin 3-O-sambubioside 5-O-glucosyltransferase
EC numbers: 2.4.1.295 (anthocyanin 3-O-sambubioside 5-O-glucosyltransferase)
Source identifiers: MetaCyc RXN-13963
MetaNetX MNXR152559
